Adnp (MGI:MGI:1338758)
Organism: Mus musculus
Type: Gene Ontology causal activity model

Annotated activities:
- Adnp has chromatin binding [direct assay: PMID 17222401]
- Adnp acts causally upstream of or within negative regulation of neuron apoptotic process [direct assay: PMID 10037502]
- Adnp has protein binding; input Cbx5 [physical interaction: PMID 17222401]
Other statements:
- Adnp (located in extracellular region) [direct assay: PMID 10037502]
- Adnp (located in nucleus) [curator inference: PMID 17222401]